Type: protein
Organism: Homo sapiens

Targets:
- [this protein] increases the expression of SLC27A2 (indirect). PMID 31949772
- [this protein] up-regulates the activity of CTNNB1 by binding. PMID 26912724

Regulator: FOXM1
Identifier: Q08050
Protein name: Forkhead box protein M1